A compound

Properties
  Formula: C5H9N
  Exact mass: 83.0735
  Mol weight: 83.13

Reactions
  (R)-2-Methylpyrrolidine + NADP+ <=> this compound + NADPH + H+ (R10730, EC 1.5.1.48)

This compound is 2-Methyl-1-pyrroline.
KEGG compound C20808

Cross-references
  CAS: 872-32-2
  PubChem: 254741275
